Organism: Homo sapiens
Specific function: Growth factor involved in bone and cartilage formation. During cartilage development regulates differentiation of chondrogenic tissue through two pathways. Firstly, positively regulates differentiation of chondrogenic tissue through its binding of high affinity with BMPR1B and of less affinity with BMPR1A, leading to induction of SMAD1-SMAD5-SMAD8 complex phosphorylation and then SMAD protein signaling transduction (PubMed:24098149, PubMed:21976273, PubMed:15530414, PubMed:25092592). Secondly, negatively regulates chondrogenic differentiation through its interaction with NOG (PubMed:21976273). Required to prevent excessive muscle loss upon denervation. This function requires SMAD4 and is mediated by phosphorylated SMAD1/5/8 (By similarity). Binds bacterial lipopolysaccharide (LPS) and mediates LPS-induced inflammatory response, including TNF secretion by monocytes (PubMed:11276205).
Domains: TGF_beta (PF00019), TGFb_propeptide (PF00688)

## Pathways
Cytokine-cytokine receptor interaction (map04060); Hippo signaling pathway (map04390); TGF-beta signaling pathway (map04350)

## Associated metabolites
Lipopolysaccharide

## Gene Ontology
Biological process: forelimb morphogenesis; negative regulation of epithelial cell proliferation; BMP signaling pathway; positive regulation of BMP signaling pathway; embryonic limb morphogenesis; SMAD protein signal transduction; chondroblast differentiation; hindlimb morphogenesis; negative regulation of chondrocyte differentiation; negative regulation of mesenchymal cell apoptotic process; ossification involved in bone remodeling; positive regulation of pathway-restricted SMAD protein phosphorylation; regulation of SMAD protein signal transduction; positive regulation of chondrocyte differentiation; regulation of multicellular organism growth; transforming growth factor beta receptor signaling pathway; positive regulation of neuron differentiation; negative regulation of neuron apoptotic process; cell-cell signaling; response to mechanical stimulus
Cellular component: plasma membrane; extracellular space; extracellular region
Molecular function: BMP binding; growth factor activity; identical protein binding; cytokine activity

## References
PMID 15489334, PMID 11780052, PMID 7980526, PMID 7961761, PMID 8589725, PMID 11276205, PMID 18339631, PMID 19956691, PMID 21976273, PMID 24098149, PMID 25092592, PMID 26643732, PMID 22828468, PMID 19229295, PMID 9288098, PMID 14735582, PMID 16222676, PMID 16127465, PMID 16532400, PMID 16892395, PMID 18629880, PMID 18203755, PMID 18283415, PMID 20683927, PMID 25820810

Protein: Growth/differentiation factor 5 (gene GDF5, UniProt P43026, HMDBP13847); also called GDF-5, Bone morphogenetic protein 14, Cartilage-derived morphogenetic protein 1, Lipopolysaccharide-associated protein 4, Radotermin, BMP-14, CDMP-1, LAP-4, LPS-associated protein 4